One subsystem of Ankrah2021 - Genome scale metabolic model of Drosophila gut microbe Acetobacter pomorum (BioModels MODEL2002040003), a genome-scale metabolic model of Acetobacter pomorum: 2 reactions and 3 genes.

- ATP + Biotin + H+ → Biotinyl 5 AMP + Diphosphate in the cytoplasm. BACCLi (EC 6.3.4.15), encoded by ApDm4_1654.
- ATP + Holo-[carboxylase] + Bicarbonate ⇌ ADP + Carboxybiotin-carboxyl-carrier protein + H+ + Phosphate in the cytoplasm. BTNCL (EC 6.3.4.14, 6.3.4.15), encoded by ApDm4_1394 and ApDm4_1395 and ApDm4_1654.

Genes: ApDm4_1654, ApDm4_1394, ApDm4_1395

Subsystem: Vitamin B7 (biotin) metabolism